A Tale of Two Reductases: Extending the Bacteriochlorophyll Biosynthetic Pathway in E. coli
A Tale of Two Reductases: Extending the Bacteriochlorophyll Biosynthetic Pathway in E. coli . Ilya B. Tikh, et al. PLoS One. 2014;9(2):e89734. PMC3931815, Figure 1

Using succinyl-CoA and glycine as precursor molecules, expression of the heme pathway enzymes HemA-F in E. coli results in production of PIX as the common intermediate of the heme and BChl biosynthetic pathways. Addition of the BChl enzymes magnesium chelatase (BchHID) and methyltransferase (BchM) yields MgPIX and MgPIXME in E. coli , . Subsequent steps have not yet been functionally assembled in a heterologous system and depending on the enzymes substrate specificities, the order in which the enzymes operate may differ from the depicted pathway. Briefly, formation of the characteristic fifth E ring of chlorophylls is catalyzed by two unrelated and yet to be biochemically characterized cyclases AcsF (aerobic) or BchE (anaerobic) . The D pyrrole ring is reduced either by a light-dependent, nitrogenase-like (LPOR, three-subunit enzyme BchLNB) or a light-independent (DPOR) protochlorophyllide reductase; both enzymes have been biochemically characterized –. Reduction of the C8-vinyl group of BChl intermediates is catalyzed by the NADPH-dependent reductase BciA , investigated in this study. Seven additional enzymatic steps are required for production of Bchl a .
